Regulon: PAS_chr4_0203 regulon
Organism: Komagataella phaffii GS115
Source: YEASTRACT+
Targets: 842 genes: 2 with DNA binding evidence, 842 with expression evidence, 2 with both
Sign: positive means that the factor raises the gene's expression
Systematic name: PAS_chr4_0203
Product: uncharacterized protein

EMSA (direct evidence; PMID 26828066). Strain Pichia pastoris GS115. Genes bound (2):
PAS_chr1-3_0165, PAS_chr4_0821

ChIP (direct evidence; PMID 26828066). Strain Pichia pastoris GS115. Condition: Methanol. Genes bound (1):
PAS_chr4_0821

RT-PCR WT vs TF deletion mutant (indirect evidence; PMID 26828066). Strain Pichia pastoris GS115. Condition: Methanol. Genes regulated, sign not stated (3):
PAS_chr1-3_0165, PAS_chr1-4_0460, PAS_chr4_0821

RT-PCR WT vs TF deletion mutant (indirect evidence; PMID 26828066). Strain Pichia pastoris GS115. Condition: Methanol. Genes positively regulated (3):
PAS_chr1-4_0547, PAS_chr3_0832, PAS_chr3_0932

RT-PCR WT vs TF deletion mutant (indirect evidence; PMID 26828066). Strain Pichia pastoris GS115. Condition: Oleate. Genes negatively regulated (1):
PAS_chr1-4_0547

RT-PCR WT vs TF deletion mutant (indirect evidence; PMID 26828066). Strain Pichia pastoris GS115. Condition: Methanol. Genes negatively regulated (2):
PAS_chr2-2_0131, PAS_chr4_0152

RT-PCR WT vs TF deletion mutant (indirect evidence; PMID 26828066). Strain Pichia pastoris GS115. Condition: Oleate. Genes regulated, sign not stated (1):
PAS_chr3_1073

Microarray analysis - wt vs TF overexpression (indirect evidence; PMID 29280481). Strain P. pastoris CBS7435. Condition: Glucose starvation. Genes negatively regulated (3):
PAS_chr3_0449, PAS_c034_0016, PAS_c034_0026

Microarray analysis - wt vs TF overexpression (indirect evidence; PMID 29280481). Strain P. pastoris CBS7435. Condition: Glucose starvation. Genes positively regulated (10):
PAS_chr3_0832, PAS_chr3_0834, PAS_chr4_0152, PAS_chr4_0282, PAS_chr4_0821, PAS_c034_0007, PAS_c034_0019, PAS_c034_0021, PAS_c034_0034, PAS_c034_0037

dTOM reporter: WT vs TF overexpression mutant (indirect evidence; PMID 29280481). Strain P. pastoris CBS7435. Condition: Glucose starvation. Genes regulated, sign not stated (1):
PAS_chr4_0821

Microarray analysis - wt vs TF overexpression (indirect evidence; PMID 29280481). Strain P. pastoris CBS7435. Condition: Glucose starvation. Genes regulated, sign not stated (826):
PAS_chr1-3_0011, PAS_chr1-3_0013, PAS_chr1-3_0014, PAS_chr1-3_0023, PAS_chr1-3_0024, PAS_chr1-3_0028, PAS_chr1-3_0037, PAS_chr1-3_0052, PAS_chr1-3_0055, PAS_chr1-3_0063, PAS_chr1-3_0066, PAS_chr1-3_0072, PAS_chr1-3_0079, PAS_chr1-3_0296, PAS_chr1-3_0297, PAS_chr1-3_0094, PAS_chr1-3_0099, PAS_chr1-3_0106, PAS_chr1-3_0116, PAS_chr1-3_0119, PAS_chr1-3_0128, PAS_chr1-3_0130, PAS_chr1-3_0138, PAS_chr1-3_0144, PAS_chr1-3_0152,
PAS_chr1-3_0153, PAS_chr1-3_0165, PAS_chr1-3_0173, PAS_chr1-3_0175, PAS_chr1-3_0177, PAS_chr1-3_0199, PAS_chr1-3_0204, PAS_chr1-3_0207, PAS_chr1-3_0221, PAS_chr1-3_0222, PAS_chr1-3_0227, PAS_chr1-3_0229, PAS_chr1-3_0230, PAS_chr1-3_0306, PAS_chr1-3_0232, PAS_chr1-3_0233, PAS_chr1-3_0239, PAS_chr1-3_0240, PAS_chr1-3_0241, PAS_chr1-3_0242, PAS_chr1-3_0246, PAS_chr1-3_0251, PAS_chr1-3_0273, PAS_chr1-3_0285, PAS_chr1-1_0002,
PAS_chr1-1_0003, PAS_chr1-1_0005, PAS_chr1-1_0009, PAS_chr1-1_0015, PAS_chr1-1_0019, PAS_chr1-1_0024, PAS_chr1-1_0467, PAS_chr1-1_0033, PAS_chr1-1_0037, PAS_chr1-1_0044, PAS_chr1-1_0051, PAS_chr1-1_0056, PAS_chr1-1_0059, PAS_chr1-1_0064, PAS_chr1-1_0066, PAS_chr1-1_0067, PAS_chr1-1_0077, PAS_chr1-1_0082, PAS_chr1-1_0473, PAS_chr1-1_0097, PAS_chr1-1_0107, PAS_chr1-1_0122, PAS_chr1-1_0127, PAS_chr1-1_0478, PAS_chr1-1_0131,
PAS_chr1-1_0135, PAS_chr1-1_0137, PAS_chr1-1_0139, PAS_chr1-1_0143, PAS_chr1-1_0146, PAS_chr1-1_0147, PAS_chr1-1_0153, PAS_chr1-1_0154, PAS_chr1-1_0157, PAS_chr1-1_0161, PAS_chr1-1_0162, PAS_chr1-1_0163, PAS_chr1-1_0169, PAS_chr1-1_0480, PAS_chr1-1_0187, PAS_chr1-1_0190, PAS_chr1-1_0191, PAS_chr1-1_0195, PAS_chr1-1_0196, PAS_chr1-1_0200, PAS_chr1-1_0202, PAS_chr1-1_0254, PAS_chr1-1_0255, PAS_chr1-1_0261, PAS_chr1-1_0269,
PAS_chr1-1_0273, PAS_chr1-1_0276, PAS_chr1-1_0279, PAS_chr1-1_0280, PAS_chr1-1_0293, PAS_chr1-1_0299, PAS_chr1-1_0306, PAS_chr1-1_0308, PAS_chr1-1_0310, PAS_chr1-1_0314, PAS_chr1-1_0315, PAS_chr1-1_0319, PAS_chr1-1_0320, PAS_chr1-1_0328, PAS_chr1-1_0354, PAS_chr1-1_0355, PAS_chr1-1_0356, PAS_chr1-1_0357, PAS_chr1-1_0500, PAS_chr1-1_0366, PAS_chr1-1_0377, PAS_chr1-1_0393, PAS_chr1-1_0394, PAS_chr1-1_0395, PAS_chr1-1_0408,
PAS_chr1-1_0417, PAS_chr1-1_0431, PAS_chr1-1_0435, PAS_chr1-1_0437, PAS_chr1-1_0456, PAS_chr1-4_0009, PAS_chr1-4_0016, PAS_chr1-4_0022, PAS_chr1-4_0028, PAS_chr1-4_0040, PAS_chr1-4_0041, PAS_chr1-4_0042, PAS_chr1-4_0045, PAS_chr1-4_0049, PAS_chr1-4_0050, PAS_chr1-4_0051, PAS_chr1-4_0052, PAS_chr1-4_0061, PAS_chr1-4_0067, PAS_chr1-4_0068, PAS_chr1-4_0078, PAS_chr1-4_0081, PAS_chr1-4_0082, PAS_chr1-4_0087, PAS_chr1-4_0093,
PAS_chr1-4_0096, PAS_chr1-4_0098, PAS_chr1-4_0105, PAS_chr1-4_0109, PAS_chr1-4_0112, PAS_chr1-4_0113, PAS_chr1-4_0115, PAS_chr1-4_0118, PAS_chr1-4_0138, PAS_chr1-4_0139, PAS_chr1-4_0144, PAS_chr1-4_0146, PAS_chr1-4_0148, PAS_chr1-4_0149, PAS_chr1-4_0163, PAS_chr1-4_0167, PAS_chr1-4_0168, PAS_chr1-4_0172, PAS_chr1-4_0179, PAS_chr1-4_0181, PAS_chr1-4_0186, PAS_chr1-4_0188, PAS_chr1-4_0193, PAS_chr1-4_0194, PAS_chr1-4_0201,
PAS_chr1-4_0202, PAS_chr1-4_0203, PAS_chr1-4_0204, PAS_chr1-4_0210, PAS_chr1-4_0213, PAS_chr1-4_0216, PAS_chr1-4_0227, PAS_chr1-4_0230, PAS_chr1-4_0233, PAS_chr1-4_0241, PAS_chr1-4_0247, PAS_chr1-4_0260, PAS_chr1-4_0264, PAS_chr1-4_0268, PAS_chr1-4_0699, PAS_chr1-4_0286, PAS_chr1-4_0667, PAS_chr1-4_0301, PAS_chr1-4_0303, PAS_chr1-4_0304, PAS_chr1-4_0314, PAS_chr1-4_0319, PAS_chr1-4_0327, PAS_chr1-4_0344, PAS_chr1-4_0346,
PAS_chr1-4_0362, PAS_chr1-4_0365, PAS_chr1-4_0674, PAS_chr1-4_0375, PAS_chr1-4_0376, PAS_chr1-4_0380, PAS_chr1-4_0389, PAS_chr1-4_0391, PAS_chr1-4_0395, PAS_chr1-4_0678, PAS_chr1-4_0404, PAS_chr1-4_0417, PAS_chr1-4_0419, PAS_chr1-4_0424, PAS_chr1-4_0428, PAS_chr1-4_0440, PAS_chr1-4_0442, PAS_chr1-4_0445, PAS_chr1-4_0449, PAS_chr1-4_0451, PAS_chr1-4_0452, PAS_chr1-4_0453, PAS_chr1-4_0454, PAS_chr1-4_0457, PAS_chr1-4_0459,
PAS_chr1-4_0461, PAS_chr1-4_0465, PAS_chr1-4_0467, PAS_chr1-4_0470, PAS_chr1-4_0474, PAS_chr1-4_0478, PAS_chr1-4_0482, PAS_chr1-4_0497, PAS_chr1-4_0499, PAS_chr1-4_0516, PAS_chr1-4_0517, PAS_chr1-4_0521, PAS_chr1-4_0526, PAS_chr1-4_0531, PAS_chr1-4_0538, PAS_chr1-4_0547, PAS_chr1-4_0552, PAS_chr1-4_0553, PAS_chr1-4_0561, PAS_chr1-4_0563, PAS_chr1-4_0565, PAS_chr1-4_0568, PAS_chr1-4_0569, PAS_chr1-4_0570, PAS_chr1-4_0572,
PAS_chr1-4_0576, PAS_chr1-4_0587, PAS_chr1-4_0692, PAS_chr1-4_0592, PAS_chr1-4_0598, PAS_chr1-4_0600, PAS_chr1-4_0604, PAS_chr1-4_0606, PAS_chr1-4_0609, PAS_chr1-4_0610, PAS_chr1-4_0619, PAS_chr1-4_0627, PAS_chr1-4_0636, PAS_chr1-4_0638, PAS_chr1-4_0646, PAS_chr1-4_0649, PAS_c121_0009, PAS_FragB_0005, PAS_FragB_0011, PAS_FragB_0026, PAS_FragB_0030, PAS_FragB_0039, PAS_FragB_0064, PAS_chr2-1_0016, PAS_chr2-1_0021,
PAS_chr2-1_0022, PAS_chr2-1_0024, PAS_chr2-1_0806, PAS_chr2-1_0025, PAS_chr2-1_0029, PAS_chr2-1_0031, PAS_chr2-1_0032, PAS_chr2-1_0037, PAS_chr2-1_0038, PAS_chr2-1_0048, PAS_chr2-1_0050, PAS_chr2-1_0062, PAS_chr2-1_0066, PAS_chr2-1_0070, PAS_chr2-1_0081, PAS_chr2-1_0085, PAS_chr2-1_0088, PAS_chr2-1_0089, PAS_chr2-1_0090, PAS_chr2-1_0092, PAS_chr2-1_0094, PAS_chr2-1_0808, PAS_chr2-1_0102, PAS_chr2-1_0103, PAS_chr2-1_0118,
PAS_chr2-1_0122, PAS_chr2-1_0123, PAS_chr2-1_0813, PAS_chr2-1_0136, PAS_chr2-1_0173, PAS_chr2-1_0178, PAS_chr2-1_0180, PAS_chr2-1_0185, PAS_chr2-1_0186, PAS_chr2-1_0189, PAS_chr2-1_0212, PAS_chr2-1_0817, PAS_chr2-1_0221, PAS_chr2-1_0222, PAS_chr2-1_0226, PAS_chr2-1_0246, PAS_chr2-1_0256, PAS_chr2-1_0272, PAS_chr2-1_0276, PAS_chr2-1_0287, PAS_chr2-1_0289, PAS_chr2-1_0302, PAS_chr2-1_0825, PAS_chr2-1_0307, PAS_chr2-1_0326,
PAS_chr2-1_0331, PAS_chr2-1_0333, PAS_chr2-1_0340, PAS_chr2-1_0341, PAS_chr2-1_0349, PAS_chr2-1_0356, PAS_chr2-1_0831, PAS_chr2-1_0366, PAS_chr2-1_0367, PAS_chr2-1_0368, PAS_chr2-1_0376, PAS_chr2-1_0393, PAS_chr2-1_0399, PAS_chr2-1_0400, PAS_chr2-1_0409, PAS_chr2-1_0417, PAS_chr2-1_0418, PAS_chr2-1_0425, PAS_chr2-1_0427, PAS_chr2-1_0434, PAS_chr2-1_0439, PAS_chr2-1_0443, PAS_chr2-1_0445, PAS_chr2-1_0446, PAS_chr2-1_0453,
PAS_chr2-1_0469, PAS_chr2-1_0485, PAS_chr2-1_0489, PAS_chr2-1_0490, PAS_chr2-1_0503, PAS_chr2-1_0507, PAS_chr2-1_0508, PAS_chr2-1_0511, PAS_chr2-1_0512, PAS_chr2-1_0513, PAS_chr2-1_0516, PAS_chr2-1_0858, PAS_chr2-1_0539, PAS_chr2-1_0545, PAS_chr2-1_0550, PAS_chr2-1_0551, PAS_chr2-1_0553, PAS_chr2-1_0556, PAS_chr2-1_0563, PAS_chr2-1_0583, PAS_chr2-1_0594, PAS_chr2-1_0595, PAS_chr2-1_0598, PAS_chr2-1_0599, PAS_chr2-1_0608,
PAS_chr2-1_0616, PAS_chr2-1_0622, PAS_chr2-1_0626, PAS_chr2-1_0628, PAS_chr2-1_0631, PAS_chr2-1_0638, PAS_chr2-1_0640, PAS_chr2-1_0642, PAS_chr2-1_0643, PAS_chr2-1_0647, PAS_chr2-1_0658, PAS_chr2-1_0662, PAS_chr2-1_0672, PAS_chr2-1_0674, PAS_chr2-1_0682, PAS_chr2-1_0693, PAS_chr2-1_0700, PAS_chr2-1_0704, PAS_chr2-1_0707, PAS_chr2-1_0708, PAS_chr2-1_0721, PAS_chr2-1_0733, PAS_chr2-1_0735, PAS_chr2-1_0736, PAS_chr2-1_0748,
PAS_chr2-1_0753, PAS_chr2-1_0754, PAS_chr2-1_0778, PAS_chr2-1_0784, PAS_chr2-1_0787, PAS_chr2-1_0792, PAS_chr2-1_0797, PAS_chr2-2_0441, PAS_chr2-2_0423, PAS_chr2-2_0422, PAS_chr2-2_0497, PAS_chr2-2_0393, PAS_chr2-2_0385, PAS_chr2-2_0374, PAS_chr2-2_0367, PAS_chr2-2_0355, PAS_chr2-2_0342, PAS_chr2-2_0339, PAS_chr2-2_0338, PAS_chr2-2_0332, PAS_chr2-2_0329, PAS_chr2-2_0324, PAS_chr2-2_0323, PAS_chr2-2_0305, PAS_chr2-2_0300,
PAS_chr2-2_0293, PAS_chr2-2_0289, PAS_chr2-2_0487, PAS_chr2-2_0278, PAS_chr2-2_0277, PAS_chr2-2_0276, PAS_chr2-2_0485, PAS_chr2-2_0484, PAS_chr2-2_0271, PAS_chr2-2_0268, PAS_chr2-2_0261, PAS_chr2-2_0259, PAS_chr2-2_0481, PAS_chr2-2_0247, PAS_chr2-2_0246, PAS_chr2-2_0233, PAS_chr2-2_0220, PAS_chr2-2_0216, PAS_chr2-2_0207, PAS_chr2-2_0205, PAS_chr2-2_0194, PAS_chr2-2_0191, PAS_chr2-2_0186, PAS_chr2-2_0178, PAS_chr2-2_0470,
PAS_chr2-2_0161, PAS_chr2-2_0156, PAS_chr2-2_0153, PAS_chr2-2_0147, PAS_chr2-2_0143, PAS_chr2-2_0125, PAS_chr2-2_0117, PAS_chr2-2_0112, PAS_chr2-2_0110, PAS_chr2-2_0107, PAS_chr2-2_0100, PAS_chr2-2_0097, PAS_chr2-2_0080, PAS_chr2-2_0068, PAS_chr2-2_0065, PAS_chr2-2_0064, PAS_chr2-2_0054, PAS_chr2-2_0053, PAS_chr2-2_0050, PAS_chr2-2_0048, PAS_chr2-2_0045, PAS_chr2-2_0043, PAS_chr2-2_0041, PAS_chr2-2_0033, PAS_chr2-2_0023,
PAS_chr2-2_0022, PAS_chr3_0005, PAS_chr3_0015, PAS_chr3_0029, PAS_chr3_0040, PAS_chr3_0041, PAS_chr3_0045, PAS_chr3_0051, PAS_chr3_0055, PAS_chr3_0058, PAS_chr3_0063, PAS_chr3_0064, PAS_chr3_1150, PAS_chr3_0073, PAS_chr3_0076, PAS_chr3_0087, PAS_chr3_0092, PAS_chr3_0099, PAS_chr3_0101, PAS_chr3_0108, PAS_chr3_0111, PAS_chr3_0135, PAS_chr3_0139, PAS_chr3_0143, PAS_chr3_0147,
PAS_chr3_0156, PAS_chr3_0162, PAS_chr3_0165, PAS_chr3_0167, PAS_chr3_0168, PAS_chr3_0172, PAS_chr3_0175, PAS_chr3_0177, PAS_chr3_0178, PAS_chr3_0184, PAS_chr3_0189, PAS_chr3_0193, PAS_chr3_0197, PAS_chr3_0200, PAS_chr3_0216, PAS_chr3_0220, PAS_chr3_0222, PAS_chr3_0225, PAS_chr3_0233, PAS_chr3_0250, PAS_chr3_0256, PAS_chr3_0259, PAS_chr3_0260, PAS_chr3_0261, PAS_chr3_0263,
PAS_chr3_0266, PAS_chr3_0267, PAS_chr3_0271, PAS_chr3_0281, PAS_chr3_0288, PAS_chr3_0305, PAS_chr3_0321, PAS_chr3_0322, PAS_chr3_0331, PAS_chr3_0335, PAS_chr3_0346, PAS_chr3_0361, PAS_chr3_0365, PAS_chr3_0368, PAS_chr3_0372, PAS_chr3_0374, PAS_chr3_0389, PAS_chr3_1186, PAS_chr3_0395, PAS_chr3_0396, PAS_chr3_0405, PAS_chr3_0434, PAS_chr3_0440, PAS_chr3_0445, PAS_chr3_0452,
PAS_chr3_0455, PAS_chr3_0464, PAS_chr3_0467, PAS_chr3_0469, PAS_chr3_0479, PAS_chr3_0480, PAS_chr3_0482, PAS_chr3_1193, PAS_chr3_0484, PAS_chr3_0485, PAS_chr3_0503, PAS_chr3_0505, PAS_chr3_0518, PAS_chr3_0532, PAS_chr3_0533, PAS_chr3_0534, PAS_chr3_0535, PAS_chr3_0537, PAS_chr3_0548, PAS_chr3_0559, PAS_chr3_0561, PAS_chr3_0566, PAS_chr3_0569, PAS_chr3_0578, PAS_chr3_0589,
PAS_chr3_0594, PAS_chr3_0610, PAS_chr3_0614, PAS_chr3_0629, PAS_chr3_0636, PAS_chr3_0641, PAS_chr3_0642, PAS_chr3_0648, PAS_chr3_0652, PAS_chr3_1206, PAS_chr3_0659, PAS_chr3_0662, PAS_chr3_0666, PAS_chr3_0669, PAS_chr3_0674, PAS_chr3_0693, PAS_chr3_0697, PAS_chr3_0699, PAS_chr3_0704, PAS_chr3_0709, PAS_chr3_0713, PAS_chr3_0716, PAS_chr3_0727, PAS_chr3_0749, PAS_chr3_0752,
PAS_chr3_0755, PAS_chr3_0769, PAS_chr3_0773, PAS_chr3_0783, PAS_chr3_0788, PAS_chr3_0795, PAS_chr3_0803, PAS_chr3_0806, PAS_chr3_0816, PAS_chr3_0823, PAS_chr3_0836, PAS_chr3_0837, PAS_chr3_0838, PAS_chr3_0841, PAS_chr3_0851, PAS_chr3_0854, PAS_chr3_1228, PAS_chr3_0859, PAS_chr3_0870, PAS_chr3_1233, PAS_chr3_0871, PAS_chr3_0876, PAS_chr3_0887, PAS_chr3_1236, PAS_chr3_0901,
PAS_chr3_0902, PAS_chr3_0904, PAS_chr3_0906, PAS_chr3_0914, PAS_chr3_0923, PAS_chr3_0928, PAS_chr3_0929, PAS_chr3_0931, PAS_chr3_0937, PAS_chr3_0939, PAS_chr3_0940, PAS_chr3_0950, PAS_chr3_0962, PAS_chr3_0966, PAS_chr3_1245, PAS_chr3_0969, PAS_chr3_0971, PAS_chr3_0982, PAS_chr3_0983, PAS_chr3_1001, PAS_chr3_1009, PAS_chr3_1011, PAS_chr3_1012, PAS_chr3_1014, PAS_chr3_1016,
PAS_chr3_1020, PAS_chr3_1022, PAS_chr3_1023, PAS_chr3_1029, PAS_chr3_1036, PAS_chr3_1040, PAS_chr3_1042, PAS_chr3_1045, PAS_chr3_1053, PAS_chr3_1060, PAS_chr3_1071, PAS_chr3_1073, PAS_chr3_1250, PAS_chr3_1078, PAS_chr3_1254, PAS_chr3_1089, PAS_chr3_1097, PAS_chr3_1099, PAS_chr3_1116, PAS_chr3_1259, PAS_c131_0020, PAS_chr4_0005, PAS_chr4_0008, PAS_chr4_0027, PAS_chr4_0034,
PAS_chr4_0041, PAS_chr4_0047, PAS_chr4_0050, PAS_chr4_0055, PAS_chr4_0083, PAS_chr4_0089, PAS_chr4_0091, PAS_chr4_0096, PAS_chr4_0102, PAS_chr4_0109, PAS_chr4_0112, PAS_chr4_0113, PAS_chr4_0115, PAS_chr4_0116, PAS_chr4_0118, PAS_chr4_0119, PAS_chr4_0138, PAS_chr4_0155, PAS_chr4_0173, PAS_chr4_0176, PAS_chr4_0922, PAS_chr4_0179, PAS_chr4_0181, PAS_chr4_0186, PAS_chr4_0188,
PAS_chr4_0924, PAS_chr4_0203, PAS_chr4_0218, PAS_chr4_0219, PAS_chr4_0227, PAS_chr4_0232, PAS_chr4_0238, PAS_chr4_0239, PAS_chr4_0240, PAS_chr4_0242, PAS_chr4_0932, PAS_chr4_0933, PAS_chr4_0248, PAS_chr4_0253, PAS_chr4_0254, PAS_chr4_0259, PAS_chr4_0260, PAS_chr4_0262, PAS_chr4_0269, PAS_chr4_0272, PAS_chr4_0276, PAS_chr4_0277, PAS_chr4_0279, PAS_chr4_0285, PAS_chr4_0286,
PAS_chr4_0288, PAS_chr4_0293, PAS_chr4_0305, PAS_chr4_0943, PAS_chr4_0313, PAS_chr4_0314, PAS_chr4_0317, PAS_chr4_0326, PAS_chr4_0329, PAS_chr4_0335, PAS_chr4_0339, PAS_chr4_0343, PAS_chr4_0347, PAS_chr4_0353, PAS_chr4_0354, PAS_chr4_0355, PAS_chr4_0361, PAS_chr4_0369, PAS_chr4_0952, PAS_chr4_0955, PAS_chr4_0383, PAS_chr4_0384, PAS_chr4_0398, PAS_chr4_0403, PAS_chr4_0429,
PAS_chr4_0431, PAS_chr4_0439, PAS_chr4_0445, PAS_chr4_0457, PAS_chr4_0465, PAS_chr4_0476, PAS_chr4_0493, PAS_chr4_0503, PAS_chr4_0508, PAS_chr4_0511, PAS_chr4_0970, PAS_chr4_0514, PAS_chr4_0516, PAS_chr4_0519, PAS_chr4_0528, PAS_chr4_0529, PAS_chr4_0532, PAS_chr4_0533, PAS_chr4_0534, PAS_chr4_0542, PAS_chr4_0546, PAS_chr4_0548, PAS_chr4_0557, PAS_chr4_0977, PAS_chr4_0571,
PAS_chr4_0581, PAS_chr4_0598, PAS_chr4_0602, PAS_chr4_0606, PAS_chr4_0613, PAS_chr4_0614, PAS_chr4_0616, PAS_chr4_0617, PAS_chr4_0623, PAS_chr4_0626, PAS_chr4_0641, PAS_chr4_0647, PAS_chr4_0651, PAS_chr4_0654, PAS_chr4_0657, PAS_chr4_0658, PAS_chr4_0660, PAS_chr4_0666, PAS_chr4_0980, PAS_chr4_0668, PAS_chr4_0678, PAS_chr4_0679, PAS_chr4_0699, PAS_chr4_0700, PAS_chr4_0703,
PAS_chr4_0714, PAS_chr4_0715, PAS_chr4_0717, PAS_chr4_0723, PAS_chr4_0724, PAS_chr4_0754, PAS_chr4_0759, PAS_chr4_0765, PAS_chr4_0774, PAS_chr4_0777, PAS_chr4_0778, PAS_chr4_0779, PAS_chr4_0786, PAS_chr4_0993, PAS_chr4_0794, PAS_chr4_0818, PAS_chr4_0837, PAS_chr4_0860, PAS_chr4_0873, PAS_chr4_0879, PAS_chr4_0889, PAS_chr4_0891, PAS_FragD_0029, PAS_FragD_0023, PAS_FragD_0021,
PAS_FragD_0012
